Pathway figure: Sphingolipidomics of serum in extremely preterm infants: Association between low sphingosine-1-phosphate levels and severe retinopathy of prematurity
Paper: Sphingolipidomics of serum in extremely preterm infants: Association between low sphingosine-1-phosphate levels and severe retinopathy of prematurity. Anders K. Nilsson, et al. Biochim Biophys Acta Mol Cell Biol Lipids. ;1866(7):158939-158939. PMC8633973, F1

Caption: Simplified scheme of sphingolipid biosynthesis. Selected enzymes participating in the sphingolipid metabolism are shown in boxes, and lipids analyzed in this study are indicated in black bold letters. De novo sphingolipid synthesis is initiated by the condensation of fatty acyl-CoA and l-serine. Palmitoyl-CoA (16:0) is the favored substrate for this reaction, but other fatty acyl-CoAs, primarily myristoyl-CoA (14:0) and stearoyl-CoA (18:0), may also be used, as well as other amino acids. From the point of ceramide, the synthesis pathways branch out creating a wealth of complex sphingolipids, differing in their lipid backbones and head groups. The only exit for sphingolipids from this tree is by the activity of S1P lyase on sphingosine-1-phosphate, producing ethanolamine phosphate and fatty aldehydes. The fatty aldehydes can be recycled through a series of enzymatic steps (not shown) to reenter the de novo pathway or be used in other metabolic processes.
